RTX-toxin Superfamily (Transporter Classification Database)
===========================================================

Chen, J.S., V. Reddy, J.H. Chen, M.A. Shlykov, W.H. Zheng, J. Cho, M.R. Yen, and M.H. Saier, Jr. (2011). Phylogenetic characterization of transport protein superfamilies: superiority of SuperfamilyTree programs over those based on multiple alignments. J. Mol. Microbiol. Biotechnol. 21: 83-96.
1.C.11 - The Pore-forming RTX Toxin (RTX-toxin) Family
1.C.56 - The Pseudomonas syringae HrpZ Target Host Cell Membrane Cation Channel (HrpZ) Family
1.C.57 - The Clostridial Cytotoxin (CCT) Family
1.C.70 - The Streptococcal Pore-forming CAMP Factor (CAMP-F) Family
1.C.75 - The Bacterial-type Pore-forming Toxin (B-PFT) Family
1.C.105 - The Bacillus thuringiensis Vegetative Insecticidal Protein-3 (Vip3) Family